Tetrahydrofolate interconversion in Mycolicibacterium gilvum (strain PYR-GCK) (Mycobacterium gilvum (strain PYR-GCK))

Class: One-carbon metabolism

Member: Bifunctional protein FolD, gene folD (Mflv_4879), UniProt A4TET2, EC 1.5.1.5, 3.5.4.9
  (6R)-5,10-methylene-5,6,7,8-tetrahydrofolate + NADP(+) = (6R)-5,10-methenyltetrahydrofolate + NADPH [RHEA:22812]
  (6R)-5,10-methenyltetrahydrofolate + H2O = (6R)-10-formyltetrahydrofolate + H(+) [RHEA:23700]
  Function: Catalyzes the oxidation of 5,10-methylenetetrahydrofolate to 5,10-methenyltetrahydrofolate and then the hydrolysis of 5,10-methenyltetrahydrofolate to 10-formyltetrahydrofolate.
  Evidence for the pathway: by sequence model
